A KEGG ortholog group

[Pathways]
Biosynthesis of various alkaloids (map00996)
Metabolic pathways (map01100)
Biosynthesis of secondary metabolites (map01110)

[Modules]
Mescaline biosynthesis, tyrosine => mescaline (M01072)

The ortholog described above: 3,5-dimethoxy-4-hydroxyphenethylamine/3-methoxy-4,5-dihydroxyphenethylamine 4-O-methyltransferase
KEGG ortholog K29216
Symbol: OMT10
EC: 2.1.1.-
